Organism: Paraburkholderia phymatum (strain DSM 17167 / CIP 108236 / LMG 21445 / STM815) (Burkholderia phymatum)

Sub-pathway: AMP from IMP
Step 1 of 2: Adenylosuccinate synthetase, gene purA (Bphy_1409), UniProt B2JIU0, EC 6.3.4.4
  IMP + L-aspartate + GTP = N(6)-(1,2-dicarboxyethyl)-AMP + GDP + phosphate + 2 H(+) [RHEA:15753]
  Cofactors: Mg(2+)
  Location: Cytoplasm
  Function: Plays an important role in the de novo pathway of purine nucleotide biosynthesis. Catalyzes the first committed step in the biosynthesis of AMP from IMP.
  Evidence for the pathway: by sequence model

Pathway: AMP biosynthesis via de novo pathway (purine metabolism) in Paraburkholderia phymatum (strain DSM 17167 / CIP 108236 / LMG 21445 / STM815) (Burkholderia phymatum).
